Troglitazone
Oncorhynchus mykiss, Comparative Toxicogenomics Database, MeSH D000077288

Troglitazone results in increased expression of mRNA:
- LPL (PMID 21967882)
